Relations of Homo sapiens dihydroxyacetone in Recon X, through Pathway Commons
The pairs below are inferred automatically from reactions and complexes. Any citations are for those, not for the pair itself.

dihydroxyacetone is produced from glycerone phosphate(2-) [PMID 1730777, 3042787].
dihydroxyacetone is used to produce glycerone phosphate(2-) [PMID 1730777, 3042787].
dihydroxyacetone reacts with hydrogenphosphate [PMID 1730777, 3042787].